BMP4
Type: protein
Organism: Homo sapiens
Identifier: P12644
Protein name: Bone morphogenetic protein 4

Curated causal relations that act on it:
- EXT1 (Exostosin-1) up-regulates the activity of BMP4 (indirect).
  Evidence (PMID 24860992; Homo sapiens): Decreased Ext1 was shown to reduce the level of Wnt8 and BMP4 signaling and disrupt ventral-specific gene expression. Ext1 function is required for maintenance of normal levels of BMP and wnt, as well as their target genes. In addition, expression of xbra and the establishment of ventral mesoderm depend upon normal levels of Ext1. These findings suggest that ext1-dependent synthesis of HSPG is critical for wnt and BMP signaling, mesodermal identity, and ventral pattern.
- BMP4 (Bone morphogenetic protein 4) up-regulates BMP4 by binding.
  Evidence (PMID 11178121; Homo sapiens): Bmps are dimeric proteins with a single inter-chain disulfide bond. The dimeric conformation is anabsolute requirement for the biological action and interaction with receptors
- SMAD1/4 (complex: SMAD4, SMAD1) increases the expression of BMP4 by transcriptional regulation (indirect).
  Evidence (PMID 19896409; Drosophila melanogaster): BMPs first bind to and activate their transmembrane serine/threonine kinase receptors, which in turn phosphorylate the transcription factors Smad1/5/8 at its two C-terminal serines (SVS). Phosphorylated Smad1Cter binds to Smad4 (co-Smad) and translocates and accumulates in the nucleus, activating BMP-responsive genes (Fig. 2) [21] and [22], such as BMP4/7 and others.
- TEAD1 (Transcriptional enhancer factor TEF-1) increases the expression of BMP4 by transcriptional regulation (indirect).
  Evidence (PMID 23673366; Homo sapiens): Taz induces bmp4 transcription through the tead family of transcription factors, which mediate bmp4 promoter activation through binding to tead response element 1 (tre1).
- YAP1 (Transcriptional coactivator YAP1) increases the expression of BMP4 by transcriptional regulation (indirect).
  Evidence (PMID 23038772; Homo sapiens, myoblast, satellite cell, muscle, skeletal muscle): In our analysis bmp4 (bone morphogenetic protein 4) and fstl3 (follistatin-related protein 3) increased their expression in response to hyap1 s127a overexpression.
- SOSTDC1 (Sclerostin domain-containing protein 1) down-regulates the activity of BMP4 (indirect).
  Evidence (PMID 18032587; Mus musculus): SOSTDC1 is orthologous to a recently characterized murine antagonist of BMPs-2, -4, and -7
- NOG (Noggin) down-regulates BMP4 by binding.
  Evidence (PMID 12700180; Homo sapiens): Noggin acts by binding bmps, thus preventing them from binding to their receptors (180). Noggin binds with various degrees of affinity bmp-2, -4, -5, -6, and -7, gdf-5, gdf-6, and vg1, but not other members of the tgf- family of peptides
- NFKB1 (Nuclear factor NF-kappa-B p105 subunit) represses the expression of BMP4 by transcriptional regulation.
  Evidence (PMID 17350185; Homo sapiens, A-549 cell): The effect of TNF-alpha on the Bmp4 promoter is mediated through NF-kB.
- POU5F1 (POU domain, class 5, transcription factor 1) represses the expression of BMP4 by transcriptional regulation (indirect).
  Evidence (PMID 17068183; Homo sapiens, embryonic stem cell): To enhance our understanding of the molecular basis of this differentiation event in humans, we used a functional genomics approach involving RNA interference-mediated suppression of OCT4 function in a human ESC line and analysis of the resulting transcriptional profiles to identify OCT4-dependent genes in human cells. We detected altered expression of >1,000 genes, including targets regulated directly by OCT4 either positively (NANOG, SOX2, REX1, LEFTB, LEFTA/EBAF DPPA4, THY1, and TDGF1) or negatively (CDX2, EOMES, BMP4, TBX18, Brachyury [T], DKK1, HLX1, GATA6, ID2, and DLX5), as well as targets for the OCT4-associated stem cell regulators SOX2 and NANOG.
- RELA (Transcription factor p65) represses the expression of BMP4 by transcriptional regulation.
  Evidence (PMID 17350185; Homo sapiens, A-549 cell): Co-transfection with pCMV4-RelA alone or in combination with pCMV4p50 repressed pSLA4.1 EX-Lux activity by approximately 75 percent in both H441 and A549 cells
- TNF (Tumor necrosis factor) represses the expression of BMP4 by transcriptional regulation (indirect).
  Evidence (PMID 17350185; Homo sapiens, A-549 cell): TNF-alpha represses the activity of a human Bmp4 promoter-luciferase construct, transfected into A549 and H441 cells.